# Dystrophia myotonica 2
Organism: Homo sapiens
Source: DisGeNet, disease

Members (3):
CNBP, DMPK, NKX2-5